5,7,24(28)-Ergostatrienol (cpd14515) in ModelSEED biochemistry

formula C28H44O, charge 0, mass 397.0; SMILES C=C(CC[C@@H](C)C1CCC2C3=CC=C4C[C@@H](O)CC[C@]4(C)C3CC[C@@]21C)C(C)C; InChIKey ZEPNVCGPJXYABB-LSYBVYQNSA-N

Synonyms: ergosta-5,7,24(28)-trienol

KEGG C15778; MetaCyc 572428-ERGOSTATRIENOL; BiGG ergtrol

Formed in:
- NADP + Episterol <=> NADPH + H+ + 5,7,24(28)-Ergostatrienol (rxn07336, EC 1.14.21.6)
- NADPH + H+ + 5,7,22,24(28)-Ergostatetraenol => NADP + 5,7,24(28)-Ergostatrienol (rxn07337)
- NADPH + O2 + H+ + Episterol => 2 H2O + NADP + 5,7,24(28)-Ergostatrienol (rxn12918)
- NADPH + O2 + Episterol <=> NADP + 5,7,24(28)-Ergostatrienol (rxn31015)
- 5,7,24(28)-Ergostatrienol [inside] <=> 5,7,24(28)-Ergostatrienol [outside] (rxn33030)
Consumed in:
- NADPH + O2 + H+ + 5,7,24(28)-Ergostatrienol => 2 H2O + NADP + 5,7,22,24(28)-Ergostatetraenol (rxn12919)
- NADH + O2 + H+ + 5,7,24(28)-Ergostatrienol => 2 H2O + NAD + 5,7,22,24(28)-Ergostatetraenol (rxn13234)